Relations of Homo sapiens ZNF582-DT in Comparative Toxicogenomics Database, through Pathway Commons

ZNF582-DT is affected by butanal [PMID 26079696]; entinostat [PMID 27188386]; nickel atom [PMID 24768652, 25583101]; pentanal [PMID 26079696].